Pathway figure: Phosphoribosyltransferases and Their Roles in Plant Development and Abiotic Stress Response
Paper: Phosphoribosyltransferases and Their Roles in Plant Development and Abiotic Stress Response. Ye Liu, et al. Int J Mol Sci. 2023 Jul;24(14):11828. PMC10380321, F4

Caption: Class Ⅲ PRTase in the tryptophan biosynthesis pathway regulates plant growth, development, and abiotic stress response. Class Ⅲ PRTase AnPRT controls the biosynthesis of Try to regulate the level of IAA. Under nutrient-adequate conditions, moderate levels of IAA promote ARFs expression and TMK1-mediated TOR activation to promote chloroplast development and plant growth. However, under nutrient-limiting conditions, elevated levels of IAA mediate C-terminal cleavage of TMK1 to repress the expression of ARFs and activate ABA signaling, thus activating SnRK1 and inactivating TOR to promote plant abiotic stress responses. AnPRT is represented by a square box, and other proteins are represented by round boxes. Solid arrows indicate direct interactions or one-step reactions, and dashed arrows indicate indirect interactions, multistep reactions, or transmembrane transport. Abbreviations for proteins are as follows: pin-formed 2 (PIN2), transmembrane kinase 1 (TMK1), rho-related protein in plant 2 (ROP2), target of rapamycin (TOR), indole-3-acetic acid (IAA), Toll–interleukin 1 receptor (TIR), auxin response factor (ARF), anthranilate phosphoribosyltransferase (AnPRT), auxin-binding protein 1 (ABP1), sucrose non-fermenting 1-related protein kinase 1 (SnRK1), protein phosphatase 2C (PP2C), sucrose non-fermenting 1-related protein kinase 2 (SnRK2). Abbreviations for metabolites are shown in the Abbreviations list.
